S-formylglutathione hydrolase (gene ESD, UniProt P10768, HMDBP00501, locus 13q14.1-q14.2); also called Esterase D, FGH, Methylumbelliferyl-acetate deacetylase

Organism: Homo sapiens
Type: enzyme
EC: 3.1.2.12, 3.1.1.56
Location: Cytoplasm; Cytoplasmic vesicle
General function: Involved in carboxylesterase activity
Specific function: Serine hydrolase involved in the detoxification of formaldehyde.
Domains: Esterase (PF00756)

Reactions:
reaction R00527 (experimental data)

Associated metabolites:
S-Formylglutathione; Glutathione (PMID 17139284, 17016423, 12904537, 7397203, 2554783); Water; Formic acid; 4-Methylumbelliferyl acetate; 4-Methylumbelliferone; Acetic acid

Gene Ontology:
Biological process: formaldehyde catabolic process
Cellular component: Golgi apparatus; cytoplasmic membrane-bounded vesicle; nucleus
Component: organelle; vesicle; cytoplasmic vesicle; cytoplasmic membrane-bounded vesicle
Function: carboxylesterase activity; hydrolase activity; catalytic activity; hydrolase activity, acting on ester bonds; thiolester hydrolase activity; s-formylglutathione hydrolase activity
Molecular function: carboxylesterase activity; S-formylglutathione hydrolase activity; methylumbelliferyl-acetate deacetylase activity

References:
PMID 15489334, PMID 10931946, PMID 19608861, PMID 15057823, PMID 12721789, PMID 3462698, PMID 3164702, PMID 3462714, PMID 3770744, PMID 19126594, PMID 7907313